Data on one enzyme class from the literature (BRENDA)
Reaction: 3-methyl-L-tyrosine + H2O2 = 3-hydroxy-5-methyl-L-tyrosine + H2O
Natural substrates and products in Streptomyces lavendulae: 3-methyl-L-tyrosine + H2O2 + H+ -> 3-hydroxy-5-methyl-L-tyrosine + H2O (the enzyme is involved in biosynthesis of saframycin A, a potent antitumor antibiotic that belongs to the tetrahydroisoquinoline family) [Tang 2012]
Substrates and products in Streptomyces lavendulae: 3-methyl-L-tyrosine + H2O2 + H+ -> 3-hydroxy-5-methyl-L-tyrosine + H2O (the enzyme catalyzes the regioselective hydroxylation of 3-methyltyrosine to 3-hydroxy-5-methyl-L-tyrosine) [Tang 2012]; L-tyrosine + H2O2 + H+ -> ? [Tang 2012]
Cofactors in Streptomyces lavendulae: heme (a heme containing protein. The conserved motif HXXXC is crucial for heme binding. SfmD binds one molecular of heme) [Tang 2012, Fu 2009]
KM in Streptomyces lavendulae: 0.63 mM for 3-methyl-L-tyrosine (pH 9.0, 25°C) [Tang 2012]; 1 mM for L-tyrosine (pH 9.0, 25°C) [Tang 2012]
kcat in Streptomyces lavendulae: 0.205 s-1 for L-tyrosine (pH 9.0, 25°C) [Tang 2012]; 0.476 s-1 for 3-methyl-L-tyrosine (pH 9.0, 25°C) [Tang 2012]
kcat/KM in Streptomyces lavendulae: 0.205 mM-1 s-1 for L-tyrosine (pH 9.0, 25°C) [Tang 2012]; 0.76 mM-1 s-1 for 3-methyl-L-tyrosine (pH 9.0, 25°C) [Tang 2012]
Function in Streptomyces lavendulae: physiological function (the enzyme is involved in biosynthesis of saframycin A, a potent antitumor antibiotic that belongs to the tetrahydroisoquinoline family) [Tang 2012]
Variants in Streptomyces lavendulae: H191A (mutant loses ability to hydroxylate 3-methyl-L-tyrosine) [Tang 2012]; H274A (mutant loses ability to hydroxylate 3-methyl-L-tyrosine) [Tang 2012]; H313A (mutant loses ability to hydroxylate 3-methyl-L-tyrosine. Heme content of the mutant enzyme is very low, very little heme-Fe binding ability) [Tang 2012]; H317A (mutant loses ability to hydroxylate 3-methyl-L-tyrosine. Heme content of the mutant enzyme is very low, very little heme-Fe binding ability) [Tang 2012]
Subunits in Streptomyces lavendulae: x * 39800, SDS-PAGE [Tang 2012]; x * 39854, calculated from sequence (without cofactor) [Tang 2012]
Molecular weight in Streptomyces lavendulae: 39800 Da (x * 39800, SDS-PAGE) [Tang 2012]; 39854 Da (x * 39854, calculated from sequence (without cofactor)) [Tang 2012]
pH optimum in Streptomyces lavendulae: 9 [Tang 2012]
Temperature optimum in Streptomyces lavendulae: 25 °C (assay at) [Tang 2012]
Cloning in Streptomyces lavendulae: C-terminal His8-tagged SfmD is overexpressed in Escherichia coli BL21 (DE3) [Tang 2012]
Natural substrates and products in Streptomyces lavendulae NRRL 11002: 3-methyl-L-tyrosine + H2O2 + H+ -> 3-hydroxy-5-methyl-L-tyrosine + H2O (the enzyme is involved in biosynthesis of saframycin A, a potent antitumor antibiotic that belongs to the tetrahydroisoquinoline family) [Tang 2012]
Substrates and products in Streptomyces lavendulae NRRL 11002: 3-methyl-L-tyrosine + H2O2 + H+ -> 3-hydroxy-5-methyl-L-tyrosine + H2O (the enzyme catalyzes the regioselective hydroxylation of 3-methyltyrosine to 3-hydroxy-5-methyl-L-tyrosine) [Tang 2012]; L-tyrosine + H2O2 + H+ -> ? [Tang 2012]

Enzyme: EC 1.11.2.5: 3-methyl-L-tyrosine peroxygenase.
Class: Oxidoreductases > Acting on a peroxide as acceptor > Peroxygenases
Synonyms: 3-methyl-L-tyrosine peroxidase, 3-methyltyrosine peroxidase, SacD, SfmD
MetaCyc pathways: saframycin A biosynthesis
Protein in Streptomyces lavendulae: sfmD (B0CN28) [Tang 2012, Fu 2009]
Names used in Streptomyces lavendulae: 3-methyl-L-tyrosine peroxidase [Tang 2012]; 3-methyltyrosine peroxidase [Tang 2012]; SacD [Tang 2012]; SfmD [Tang 2012, Fu 2009]
Protein in Streptomyces lavendulae NRRL 11002: sfmD (B0CN28) [Tang 2012]

References:
[Tang 2012] Tang, M.C.; Fu, C.Y.; Tang, G.L. Characterization of SfmD as a heme peroxidase that catalyzes the regioselective hydroxylation of 3-methyltyrosine to 3-hydroxy-5-methyltyrosine in saframycin A biosynthesis (2012), J. Biol. Chem., 287, 5112-5121.
[Fu 2009] Fu, C.Y.; Tang, M.C.; Peng, C.; Li, L.; He, Y.L.; Liu, W.; Tang, G.L. Biosynthesis of 3-hydroxy-5-methyl-o-methyltyrosine in the saframycin/safracin biosynthetic pathway (2009), J. Microbiol. Biotechnol., 19, 439-446.